KREMEN1+LRP6
Organism: Homo sapiens
Identifier: complex of O75581_Q96MU8

Regulation collected from pathway and interaction resources:
- RSPO1 (R-spondin-1) acts on KREMEN1+LRP6 [CellPhoneDB, ICELLNET; PMID 17804805]

Intercellular roles and location: adhesion, cell adhesion, cell surface, cell surface ligand, intracellular, plasma membrane, plasma membrane transmembrane, receptor, transmembrane